Reaction: H(+) [side 1] + 22:0-18:3-PE [side 2] + ADP [side 1] + phosphate [side 1] = 22:0-18:3-PE [side 1] + ATP [side 1] + H2O [side 1]
Mass and charge balanced. Transport between compartments.
Compounds:
- H(+) (MNXM1; mnx:PROTON), H, charge 1, SMILES [H+]
- 22:0-18:3-PE (MNXM32628; chebi:191343), C45H84NO8P, charge 0, SMILES CC/C=C\C/C=C\C/C=C\CCCCCCCC(=O)O[C@H](COC(=O)CCCCCCCCCCCCCCCCCCCCC)COP(=O)([O-])OCC[NH3+]
- ADP (MNXM40333; chebi:456216), C10H12N5O10P2, charge -3, SMILES NC1=NC=NC2=C1N=CN2[C@@H]1O[C@H](COP(=O)([O-])OP(=O)([O-])[O-])[C@@H](O)[C@H]1O
- phosphate (MNXM9; chebi:43474), HO4P, charge -2, SMILES [H]OP(=O)([O-])[O-]
- ATP (MNXM3; chebi:30616), C10H12N5O13P3, charge -4, SMILES NC1=NC=NC2=C1N=CN2[C@@H]1O[C@H](COP(=O)([O-])OP(=O)([O-])OP(=O)([O-])[O-])[C@@H](O)[C@H]1O
- H2O (WATER; mnx:WATER), H2O, charge 0, SMILES [H]O[H]

The same reaction in each source database:
- ModelSEED: H2O [inside] + ATP [inside] + 1-22:0-2-18:3-phosphatidylethanolamine [inside] = ADP [inside] + Phosphate [inside] + H+ [inside] + 1-22:0-2-18:3-phosphatidylethanolamine [outside]

Names: Mg2+-ATPase; 3.6.3.1-RXN.ce.metaexp.CPD-8391_CPD-8391; ATP phosphohydrolase (phospholipid-flipping); aminophospholipid-transporting ATPase; flippase; phospholipid-translocating ATPase
EC numbers: 3.6.3.1 (Transferred entry: 7.6.2.1)
Source identifiers: ModelSEED rxn18319
MetaNetX MNXR174646
